Pathway figure: Dapagliflozin protects against nonalcoholic steatohepatitis in db/db mice
Paper: Dapagliflozin protects against nonalcoholic steatohepatitis in db/db mice. Panshuang Qiao, et al. Front Pharmacol. 2022;13:934136. PMC9437261, F7
Automatic matches of the figure's words to Homo sapiens gene names (unchecked): FXR1, FAS, MMP9, STAT3, JAK1

Caption: Summary of the underlying mechanism of dapagliflozin in alleviating nonalcoholic steatohepatitis. In brief, dapagliflozin treatment alleviates steatosis and reduces fat accumulation by inhibiting the FXR/SHP/LXRα/SREBP-1c pathway and reducing ChREBP1 expression in the liver of db/db mice. In addition, dapagliflozin treatment inhibits NF-κB pathway activation and further lowers inflammatory response via reducing the activity of the MAPK pathway and JAK/STAT3 pathway. Importantly, dapagliflozin restores the process of fibrosis and further inhibits fibrosis by downregulating the expression of PAI-1, TIMP-1, and MMP9 in the liver of db/db mice. Orange arrows represent pathological states; green arrows represent dapagliflozin treatment status; FXR = farnesoid X receptor; SHP = small heterodimer partner; LXRα = liver X receptor α; SREBP-1c = sterol regulatory element binding transcription factor; FAS = fatty acid synthase; ACC = acetyl-CoA carboxylase; ChREBP1 = carbohydrate responsive element binding protein; DNL = de novo lipogenesis; NF-κB = nuclear factor kappa B; MAPK = mitogen-activated protein kinase; JAK = Janus-activated kinase; STAT3 = signal transducer and activator of transcription 3; PAI-1 = plasminogen activator inhibitor-1; TIMP-1 = tissue inhibitor of metalloproteinase-1; MMP9 = matrix metalloproteinase-9.
